Candidate Homo sapiens genes, from OCR of the figure and alias matching: BMP2, SMAD6, SMAD4, SMAD5, SMAD1, COL1A1, RUNX2, ALPL, SP7, BGLAP, SMAD7
Candidate Mus musculus genes, from OCR of the figure and alias matching: Smad6, Smad4, Smad5, Smad1, Col1a1, Runx2, Alpl, Sp7, Bglap, Smad7

Caption: Canonical bone morphogenic protein-2 (BMP-2) signaling pathway. After BMP-2 binds to its transmembrane receptors [bone morphogenic protein receptor (BMPR)I and BMPRII], these phosphorylated receptors facilitate the phosphorylation of mothers against decapentaplegic and the Caenorhabditis elegans protein 1/5/8 (Smad1/5/8) in the cytoplasm. Then, the complex of pSmad1/5/8 and Smad 4 translocates to the nucleus, where phosphorylated Smad1/5/8 (pSmad1/5/8) and Smad 4 function as transcription factors, enhancing the transcription of osteoblastic genes, including COL1A1, RUNX2, ALPL, SP7, and BGLAP. As negative feedback, Smad7 inhibits the phosphorylation of Smad1/5/8, and Smad6 prevents the nucleus translocation of the complex of pSmad1/5/8 and Smad4.
Paper: To B (Bone Morphogenic Protein-2) or Not to B (Bone Morphogenic Protein-2): Mesenchymal Stem Cells May Explain the Protein’s Role in Osteosarcomagenesis. Chunfeng Xu, et al. Front Cell Dev Biol. 2021;9:740783. PMC8635864, F1
Pathway figure: To B (Bone Morphogenic Protein-2) or Not to B (Bone Morphogenic Protein-2): Mesenchymal Stem Cells May Explain the Protein’s Role in Osteosarcomagenesis
